TMED2: innate immunity interactions
Curated in InnateDB. Organism: Homo sapiens.

Complex of 3 interactors (physical association). experimental knowledge based, PMID 24914212